Fastigilin C
KEGG compound C09452

Properties
  Formula: C20H24O6
  Exact mass: 360.1573
  Mol weight: 360.40

Classification
  Phytochemical compounds > Terpenoids > Sesquiterpenoids (C15) > Pseudoguaianolide

Cross-references
  CAS: 6995-12-6
  PubChem: 11643
  KNApSAcK: C00003285
  NIKKAJI: J15.474A
